A KEGG ortholog group

Pathways:
Herpes simplex virus 1 infection (map05168)

Networks:
Herpes simplex virus 1 (HSV-1) (nt06168)
HSV VP11/12 to PI3K signaling pathway (N00583)

Functional classification:
KEGG Orthology (KO) > Brite Hierarchies > Viral protein families > Viral proteins
Viral proteins > dsDNA viruses > Human herpes simplex virus 1/2

This ortholog is Simplexvirus tegument protein VP11/12.
KEGG ortholog K23212
Symbol: UL46

References:
Murphy MA et al. The HSV-1 tegument protein pUL46 associates with cellular membranes and viral capsids. Virology 376:279-89 (2008) doi:10.1016/j.virol.2008.03.018
